Compound: Glycidyl stearate
KEGG compound C19427

Properties
  Formula: C21H40O3
  Exact mass: 340.2977
  Mol weight: 340.5405

Cross-references
  CAS: 7460-84-6
  PubChem: 124490099
  ChEBI: 82470
